ZNF559-ZNF177 (Homo sapiens): relations recorded in Comparative Toxicogenomics Database

ZNF559-ZNF177 is affected by cisplatin [PMID 27392435]; testosterone [PMID 33359661].